# GRB2-related adapter protein (gene GRAP, UniProt Q13588, HMDBP11496, locus 17p11.2)

Organism: Homo sapiens
General function: Involved in protein binding
Specific function: Couples signals from receptor and cytoplasmic tyrosine kinases to the Ras signaling pathway
Domains: SH2 (PF00017), SH3_1 (PF00018), SH3_2 (PF07653)

## Associated metabolites
Guanosine triphosphate; Guanosine diphosphate; Guanosine monophosphate

## Gene Ontology
Function: binding; protein binding

## References
PMID 15489334, PMID 16625196, PMID 9489702, PMID 9484780, PMID 8647802